A KEGG ortholog group

Reactions catalysed
- beta-D-Fructose 2,6-bisphosphate + H2O <=> D-Fructose 6-phosphate + Orthophosphate (R00763)

Pathways
- Fructose and mannose metabolism (map00051)
- Metabolic pathways (map01100)
- AMPK signaling pathway (map04152)

Functional classification
- Enzymes > 2. Transferases > 2.7  Transferring phosphorus-containing groups > 2.7.1  Phosphotransferases with an alcohol group as acceptor > 2.7.1.105  6-phosphofructo-2-kinase
- Enzymes > 3. Hydrolases > 3.1  Acting on ester bonds > 3.1.3  Phosphoric-monoester hydrolases > 3.1.3.46  fructose-2,6-bisphosphate 2-phosphatase

This ortholog is 6-phosphofructo-2-kinase / fructose-2,6-biphosphatase 4.
KEGG ortholog K19030
Symbol: PFKFB4
EC: 2.7.1.105, 3.1.3.46

Genes in model organisms
- Homo sapiens (human): PFKFB4
- Mus musculus (house mouse): Pfkfb4
- Saccharomyces cerevisiae (budding yeast): YLR345W
- Rattus norvegicus (rat): Pfkfb4
- Danio rerio (zebrafish): pfkfb4b, pfkfb4a
- Schizosaccharomyces pombe (fission yeast): SPOM_SPAC144.17C

Cross-references
- GO: 0003873 0004331

References
- Minchenko OH et al. Splice isoform of 6-phosphofructo-2-kinase/fructose-2,6-bisphosphatase-4: expression and hypoxic regulation. Mol Cell Biochem 280:227-34 (2005) doi:10.1007/s11010-005-8009-6
